Peptidoglycan biosynthesis I

Organism: Oryza sativa
Source: Plant Reactome R-OSA-1119436

peptidoglycan biosynthesis I
Developed by Gramene.org

Part of: Carbohydrate metabolism

Steps in order:

1. UDP-N-acetylglucosamine 1-carboxyvinyltransferase
Reaction: UDP-GlcNAc + PEP -> UDP-GlcNAc-enolpyruvate + Pi
Location: cytosol
Enzyme or catalyst: UDP-N-acetylglucosamine 1-carboxyvinyltransferase., UDP-N-acetylglucosamine 1-carboxyvinyltransferase activity (EC 2.5.1.7)
UDP-N-acetyl-D-glucosamine is converted into UDP-GlcNAc-enolpyruvate by enzymatic activity of UDP-N-acetylglucosamine 1-carboxyvinyltransferase.
Where:
  UDP-GlcNAc = UDP-N-acetyl-alpha-D-glucosamine(2-)
  PEP = phosphonatoenolpyruvate
  UDP-GlcNAc-enolpyruvate = UDP-N-acetyl-3-O-(1-carboxyvinyl)-D-glucosamine
  UDP-N-acetylglucosamine 1-carboxyvinyltransferase. = any of UDP-N-acetylglucosamine transferase subunit ALG13 (LOC_OS02G26814.1) (OsI_07155), UDP-N-acetylglucosamine transferase subunit ALG14 (LOC_OS03G30934.1)
Leads to: step 2

2. UDP-N-acetylmuramate dehydrogenase
Reaction: NADPH + UDP-GlcNAc-enolpyruvate -> NADP+ + UDP-N-acetylmuramate
Location: cytosol
UDP-N-acetylmuramate is converted into UDP-GlcNAc-enolpyruvate by enzymatic activity of an unknown gene product.
Where:
  UDP-N-acetylmuramate = UDP-N-acetylmuramic acid
Leads to: step 3

3. UDP-N-acetylmuramate--alanine ligase
Reaction: L-Ala + UDP-N-acetylmuramate + ATP -> UDP-N-acetylmuramoyl-L-alanine + Pi + ADP
Location: cytosol
UDP-N-acetylmuramate is converted into UDP-N-acetylmuramoyl-L-alanine by enzymatic activity of an unknown gene product.
Where:
  L-Ala = L-alanine zwitterion
Leads to: step 5

4. Glutamate racemase
Reaction: L-Glu -> D-Glu
Location: cytosol
L-glutamate is converted into D-glutamate by enzymatic activity of an unknown gene product.
Where:
  L-Glu = L-glutamate(1-)
  D-Glu = D-glutamic acid
Leads to: step 5

5. UDP-N-acetylmuramoylalanine--D-glutamate ligase
Reaction: UDP-N-acetylmuramoyl-L-alanine + D-Glu + ATP -> UDP-N-acetylmuramoyl-L-alanyl-D-glutamate + Pi + ADP
Location: cytosol
Enzyme or catalyst: Mur ligase family protein (LOC_OS10G40130.1) (MURE), UDP-N-acetylmuramoylalanine-D-glutamate ligase activity (EC 6.3.2.9)
UDP-N-acetylmuramoyl-L-alanine is converted into UDP-N-acetylmuramoyl-L-alanyl-D-glutamate by enzymatic activity of UDP-N-acetylmuramoyl-L-alanine--D-glutamate ligase.
Where:
  UDP-N-acetylmuramoyl-L-alanyl-D-glutamate = UDP-N-acetylmuramoyl-L-alanyl-D-glutamic acid
Leads to: step 6

6. UDP-N-acetylmuramoylalanyl-D-glutamate--2,6-diaminopimelate ligase
Reaction: UDP-N-acetylmuramoyl-L-alanyl-D-glutamate + meso-diaminopimelate + ATP -> UDP-N-acetylmuramoyl-L-alanyl-D-glutamyl-meso-2,6-diaminoheptanedioate + Pi + ADP
Location: cytosol
Enzyme or catalyst: Mur ligase family protein (LOC_OS10G40130.1) (MURE), UDP-N-acetylmuramoylalanine-D-glutamate ligase activity (EC 6.3.2.9)
UDP-N-acetylmuramoyl-L-alanyl-D-glutamate is converted into UDP-N-acetylmuramoyl-L-alanyl-D-glutamyl-meso-2,6-diaminoheptanedioate by enzymatic activity of UDP-N-acetylmuramoyl-L-alanyl-D-glutamate--2,6-diaminopimelate ligase.
Where:
  meso-diaminopimelate = meso-2,6-diaminopimelic acid
  UDP-N-acetylmuramoyl-L-alanyl-D-glutamyl-meso-2,6-diaminoheptanedioate = UDP-N-acetylmuramoyl-L-alanyl-D-gamma-glutamyl-meso-2,6-diaminoheptanedioic acid
Leads to: step 8

7. D-alanine--D-alanine ligase
Reaction: 2 D-Ala [cytosol] + ATP [cytosol] -> D-alanyl-D-alanine [cytoplasm] + Pi [cytosol] + ADP [cytosol]
Enzyme or catalyst: D-alanine--D-alanine ligase [cytosol], D-alanine-D-alanine ligase activity (EC 6.3.2.4)
D-alanine is converted into D-alanyl-D-alanine by enzymatic activity of D-alanine--D-alanine ligase.
Where:
  D-Ala = D-alanine
  D-alanine--D-alanine ligase = any of phosphoribosylaminoimidazole carboxylase (LOC_OS01G10280.1) (Os01g0199900), D-alanine--D-alanine ligase family (LOC_OS07G49110.1)
Leads to: step 8

8. UDP-N-acetylmuramoylalanyl-D-glutamyl-2,6-diaminopimelate--D-alanyl- D-alanine ligase
Reaction: UDP-N-acetylmuramoyl-L-alanyl-D-glutamyl-meso-2,6-diaminoheptanedioate [cytosol] + D-alanyl-D-alanine [cytoplasm] + ATP [cytosol] -> a UDP-N-acetylmuramoyl-pentapeptide [cytosol] + Pi [cytosol] + ADP [cytosol]
Enzyme or catalyst: Mur ligase family protein (LOC_OS10G40130.1) (MURE) [cytosol], UDP-N-acetylmuramoylalanine-D-glutamate ligase activity (EC 6.3.2.9)
UDP-N-acetylmuramoyl-L-alanyl-D-glutamyl-meso-2,6-diaminoheptanedioate is converted into UDP-N-acetylmuramoyl-pentapeptide by enzymatic activity of UDP-N-acetylmuramoyl-L-alanyl-D-glutamate--2,6-diaminopimelate ligase.
Leads to: step 9

9. Phospho-N-acetylmuramoyl-pentapeptide-transferase
Reaction: a UDP-N-acetylmuramoyl-pentapeptide + undecaprenyl phosphate -> a N-acetylmuramoyl-pentapeptide-diphosphoundecaprenol + UMP
Location: cytosol
A UDP-N-acetylmuramoyl-pentapeptide is converted into a N-acetylmuramoyl-pentapeptide-diphosphoundecaprenol by enzymatic activity of an unknown gene product.
Where:
  undecaprenyl phosphate = undecaprenyl dihydrogen phosphate
  UMP = uridine 5'-monophosphate(2-)
Leads to: step 10

10. Undecaprenyldiphospho-muramoylpentapeptide beta-N- acetylglucosaminyltransferase
Reaction: a N-acetylmuramoyl-pentapeptide-diphosphoundecaprenol + UDP-GlcNAc -> a N-acetylglucosamine--N-acetylmuramyl-(pentapeptide) pyrophosphoryl-undecaprenol + UDP
Location: cytosol
A N-acetylmuramoyl-pentapeptide-diphosphoundecaprenol is converted into a lipid II by enzymatic activity of an unknown gene product.

Members (4): LOC_OS03G30934, LOC_OS07G49110, MURE, Os01g0199900
Oryza sativa Indica Group genes: OsI_07155